A KEGG ortholog group

Functional classification:
* KEGG Orthology (KO) > Brite Hierarchies > Protein families: signaling and cellular processes > Exosome
* KEGG Orthology (KO) > Brite Hierarchies > RNA family > Non-coding RNAs
* Exosome > Exosomal RNA > Exosomal RNA of saliva
* Exosome > Exosomal RNA > Exosomal RNA of lung cancer cells
* Non-coding RNAs > Other eukaryotic RNA > Micro RNA

The ortholog described above: microRNA 212
KEGG ortholog K17133
Symbol: MIR212

Genes in model organisms:
* Homo sapiens (human): MIR212
* Mus musculus (house mouse): Mir212
* Rattus norvegicus (rat): Mir212
* Danio rerio (zebrafish): mir212-2

References:
* Xu LF et al. Functions of microRNA in response to cocaine stimulation. Genet Mol Res 12:6160-7 (2013) doi:10.4238/2013.December.4.2
